Organism: Cronobacter sakazakii (strain ATCC BAA-894) (Enterobacter sakazakii)

Sub-pathway: ADP-L-glycero-beta-D-manno-heptose from D-glycero-beta-D-manno-heptose 7-phosphate
Step 1 of 4: Bifunctional protein HldE, gene hldE (ESA_00366), UniProt A7MP93, EC 2.7.1.167, 2.7.7.70
  D-glycero-beta-D-manno-heptose 7-phosphate + ATP = D-glycero-beta-D-manno-heptose 1,7-bisphosphate + ADP + H(+) [RHEA:27473]
  D-glycero-beta-D-manno-heptose 1-phosphate + ATP + H(+) = ADP-D-glycero-beta-D-manno-heptose + diphosphate [RHEA:27465]
  Evidence for the pathway: by sequence model
Step 3 of 4: Bifunctional protein HldE, gene hldE (ESA_00366), UniProt A7MP93, EC 2.7.1.167, 2.7.7.70
  D-glycero-beta-D-manno-heptose 7-phosphate + ATP = D-glycero-beta-D-manno-heptose 1,7-bisphosphate + ADP + H(+) [RHEA:27473]
  D-glycero-beta-D-manno-heptose 1-phosphate + ATP + H(+) = ADP-D-glycero-beta-D-manno-heptose + diphosphate [RHEA:27465]
  Evidence for the pathway: by sequence model
Step 4 of 4: ADP-L-glycero-D-manno-heptose-6-epimerase, gene hldD (ESA_04109), UniProt A7MQ91, EC 5.1.3.20
  ADP-D-glycero-beta-D-manno-heptose = ADP-L-glycero-beta-D-manno-heptose [RHEA:17577]
  Cofactors: NADP(+)
  Function: Catalyzes the interconversion between ADP-D-glycero-beta-D-manno-heptose and ADP-L-glycero-beta-D-manno-heptose via an epimerization at carbon 6 of the heptose.
  Evidence for the pathway: by sequence model

Pathway: ADP-L-glycero-beta-D-manno-heptose biosynthesis (nucleotide-sugar biosynthesis) in Cronobacter sakazakii (strain ATCC BAA-894) (Enterobacter sakazakii).
